UMP biosynthesis via salvage pathway in Clostridium botulinum (strain Kyoto / Type A2)

Class: Pyrimidine metabolism

Sub-pathway: UMP from uracil
Step 1 of 1: Uracil phosphoribosyltransferase, gene upp (CLM_0188), UniProt C1FQA3, EC 2.4.2.9
  UMP + diphosphate = 5-phospho-alpha-D-ribose 1-diphosphate + uracil [RHEA:13017]
  Cofactors: Mg(2+)
  Regulation: Allosterically activated by GTP.
  Evidence for the pathway: by sequence model

Sub-pathway: UMP from uridine
Step 1 of 1: Uridine kinase, gene udk (CLM_2861), UniProt C1FSX6, EC 2.7.1.48
  uridine + ATP = UMP + ADP + H(+) [RHEA:16825]
  cytidine + ATP = CMP + ADP + H(+) [RHEA:24674]
  Location: Cytoplasm
  Evidence for the pathway: by sequence model
